Pathway figure: G-CSF promotes neuroblastoma tumorigenicity and metastasis via STAT3-dependent cancer stem cell activation
Paper: G-CSF promotes neuroblastoma tumorigenicity and metastasis via STAT3-dependent cancer stem cell activation. Saurabh Agarwal, et al. Cancer Res. ;75(12):2566-2579. PMC4470771, F7
Automatic matches of the figure's words to Homo sapiens gene names (unchecked): CSF3R, TYK2, JAK1, STAT3, CSF3, JAK2, JAK3

Caption: Schematic representation of conclusions drawn from current study showing upregulation of JAK/STAT3 pathway in response to binding of G-CSF to G-CSFR. Active STAT3 translocate to nucleus and upregulate the expression of key target genes that are know to be involved in tumorigenicity, metastasis and drug resistance. CSF3R (gene coding for G-CSFR) is also a direct transcriptional target of STAT3. Binding of STAT3 on CSF3R promoter further upregulate surface expression of the G-CSFR (CD114), making a feedback loop mechanism for tumor progression in NB. STAT3 inhibition and anti-G-CSF antibody are shown to block this positive feedback loop and therefore decrease the cancer stem cell functions in NB.
